Possible Homo sapiens genes, matched automatically to the figure's text: TLR4, MYD88, IRAK4, IRAK1, TRAF6, TAB2, TAB1, MKKS

Caption: TLR4/NF-κB signalling pathway and TLR4/ MAPK signalling pathway in gastrointestinal epithelium. Epithelial cells express a variety of pathogen pattern recognition receptors (PRRs), such as TLRs, which recognize PAMPs. TLRs recognize microbes on the cell surface. Upon specific pathogen recognition, these receptors recruit adaptor proteins and activate downstream signalling cascades that regulate the activity of nuclear factor kappa-B (NF-κB), mitogen-activated protein kinases (MAPK), or caspase-dependent signalling pathways. This activation induces the expression of several adhesion molecules, inflammatory mediators (for example, cytokines/chemokines), and antimicrobial peptides, initiating innate epithelial immune responses against pathogen infection.
Paper: Non-coding RNAs in epithelial immunity to Cryptosporidium infection. Rui Zhou, et al. Parasitology. ;141(10):1233-1243. PMC4327859, F1
Pathway figure: TLR4/NFKB signalling pathway and TLR4/ MAPK signalling pathway in gastrointestinal epithelium
